Pathway: 1-deoxy-D-xylulose 5-phosphate biosynthesis
Organism: Exiguobacterium artemiae (strain DSM 17290 / CCUG 55495 / CIP 109462 / JCM 13490 / 255-15) (Exiguobacterium sibiricum)

Class: Metabolic intermediate biosynthesis

Sub-pathway: 1-deoxy-D-xylulose 5-phosphate from D-glyceraldehyde 3-phosphate and pyruvate
Step 1 of 1: 1-deoxy-D-xylulose-5-phosphate synthase, gene dxs (Exig_0908), UniProt B1YLQ5, EC 2.2.1.7
  D-glyceraldehyde 3-phosphate + pyruvate + H(+) = 1-deoxy-D-xylulose 5-phosphate + CO2 [RHEA:12605]
  Cofactors: Mg(2+), thiamine diphosphate
  Function: Catalyzes the acyloin condensation reaction between C atoms 2 and 3 of pyruvate and glyceraldehyde 3-phosphate to yield 1-deoxy-D-xylulose-5-phosphate (DXP).
  Evidence for the pathway: by sequence model
